Protein lipoylation via exogenous pathway in Vibrio cholerae serotype O1 (strain ATCC 39541 / Classical Ogawa 395 / O395)

Class: Protein modification

Sub-pathway: protein N(6)-(lipoyl)lysine from lipoate
Step 1 of 2: Lipoate-protein ligase A, gene lplA (VC0395_A1000), UniProt A5F8E4, EC 6.3.1.20
  L-lysyl-[lipoyl-carrier protein] + (R)-lipoate + ATP = N(6)-[(R)-lipoyl]-L-lysyl-[lipoyl-carrier protein] + AMP + diphosphate + H(+) [RHEA:49288]
  Location: Cytoplasm
  Function: Catalyzes both the ATP-dependent activation of exogenously supplied lipoate to lipoyl-AMP and the transfer of the activated lipoyl onto the lipoyl domains of lipoate-dependent enzymes.
  Evidence for the pathway: by sequence model
Step 2 of 2: Lipoate-protein ligase A, gene lplA (VC0395_A1000), UniProt A5F8E4, EC 6.3.1.20
  L-lysyl-[lipoyl-carrier protein] + (R)-lipoate + ATP = N(6)-[(R)-lipoyl]-L-lysyl-[lipoyl-carrier protein] + AMP + diphosphate + H(+) [RHEA:49288]
  Location: Cytoplasm
  Evidence for the pathway: by sequence model
